Pathway figure: RALF and RALF‐binding modules in development, abiotic, and biotic stress responses
Paper: Peptide signaling at the intersection of growth, nutrient sensing, and stress responses. Patricia Zecua‐Ramirez, et al. Plant J. 2026 Feb 15;125(4). PMC12907539, F2
Automatic matches of the figure's words to Homo sapiens gene names (unchecked): FER, BAK1, CCR1

Caption: Role of RALF and RALF‐binding modules in development, abiotic, and biotic stress responses.(a) Development: RALF peptides bind to demethylated pectin via LRX proteins and engage with CrRLK1L complexes to regulate reproduction, root hair integrity, and cell morphogenesis. Abiotic stress: FER and other CrRLK1Ls modulate ABA signaling (both positively and negatively) through several downstream pathways. Under nutrient limitation and cold stress, FER activates the TOR kinase pathway to control translation. During salt stress, RALF–pectin condensates regulate surface clustering/nanodomain organization of plasma membrane proteins, including BRI1, as well as photorespiration, light signaling and microtubule organization. Upon wounding, FER inhibits regeneration via TPR4 phosphorylation, thereby inhibiting regeneration‐related genes. This FER function is inhibited by RALF33 (b) Biotic stress: FER regulates nanodomain organization of flg22‐induced complex formation of FLS2–BAK1. Furthermore, cleavage of its kinase domain modulates root immune signaling. The THE1–RLP12 complex regulates JA‐responsive genes, while FER‐mediated inhibition of MYC2 fine‐tunes JA responses. In tomato and Arabidopsis roots, RALF‐FER signaling induces degradation of SlMYB63 and RD26, respectively, leading to enhanced lignin biosynthesis and Rso or Fox resistance, respectively. In addition, Rso targets the FER interactor CSI1 to enhance susceptibility via promotion of lateral root emergence. In Nicotiana benthamiana, NbRALF1 enhances resistance against TuMV by binding to the intracellular kinase domain of NbFER. FER also regulates the rhizosphere microbiome composition. Solid arrows denote positive regulation, headless arrows negative regulation
